Phospholipid Biosynthesis in Saccharomyces cerevisiae
Subsystem of Herrgård2008_MetabolicNetwork_Yeast (BioModels MODEL0072364382), a genome-scale metabolic model of Saccharomyces cerevisiae. It holds 13 reactions.

reaction | equation | compartment | EC | gene rule | PMID
317: Choline kinase | ATP + Choline <-> ADP + Choline phosphate + H+ | cytoplasm | 2.7.1.32 | - | -
314: choline phosphate cytididyltransferase | Choline phosphate + CTP + H+ <-> CDPcholine + Diphosphate | cytoplasm | 2.7.7.15 | - | -
463: Ethanolamine kinase | ATP + Ethanolamine <-> ADP + Ethanolamine phosphate + H+ | cytoplasm | 2.7.1.32 | - | 9506987
1015: phosphoethanolamine cytidyltransferase | CTP + Ethanolamine phosphate + H+ <-> CDPethanolamine + Diphosphate | cytoplasm | 2.7.7.14 | - | -
1448: Ethanolamine kinase | ATP + Ethanolamine <-> ADP + Ethanolamine phosphate + H+ | cytoplasm | 2.7.1.82 | - | 9506987
880: inositol-1,4,5-triphosphate 6-kinase, nucleus | ATP + 1D-myo-Inositol 1,4,5-trisphosphate <-> ADP + H+ + 1D-myo-Inositol 1,4,5,6-tetrakisphosphate | nucleus | 2.7.1.151 | - | 11956213
879: inositol-1,4,5,6- tetrakisphosphate 3-kinase, nucleus | ATP + 1D-myo-Inositol 1,4,5,6-tetrakisphosphate <-> ADP + H+ + 1D-myo-Inositol 1,3,4,5,6-pentakisphosphate | nucleus | 2.7.1.151 | - | 11956213
877: inositol-1,3,4,5,6-pentakisphosphate 2-kinase, nuclear | ATP + 1D-myo-Inositol 1,3,4,5,6-pentakisphosphate <-> ADP + H+ + myo-Inositol hexakisphosphate | nucleus | 2.7.1.158 | - | 10960485
878: inositol-1,3,4,5-triphosphate 6-kinase, nucleus | ATP + 1D-myo-Inositol 1,3,4,5-tetrakisphosphate <-> ADP + H+ + 1D-myo-Inositol 1,3,4,5,6-pentakisphosphate | nucleus | 2.7.1.151 | - | 11956213
881: inositol-1,4,5-trisphosphate 3-kinase, nucleus | ATP + 1D-myo-Inositol 1,4,5-trisphosphate <-> ADP + H+ + 1D-myo-Inositol 1,3,4,5-tetrakisphosphate | nucleus | 2.7.1.151 | - | 11956213
884: myo-Inositol-1-phosphate synthase | D-Glucose 6-phosphate <-> 1D-myo-Inositol 1-phosphate | cytoplasm | 5.5.1.4 | - | -
883: myo-inositol 1-phosphatase | H2O + 1D-myo-Inositol 1-phosphate <-> myo-Inositol + Phosphate | cytoplasm | 3.1.3.25 | - | 10844654
1619: myo-inositol 1-phosphatase | H2O + 1D-myo-Inositol 1-phosphate <-> myo-Inositol + Phosphate | cytoplasm | 3.1.3.25 | - | 10844654